Relations of Homo sapiens 9-cis-retinol in HumanCyc, through Pathway Commons
The pairs below are inferred automatically from reactions and complexes. Any citations are for those, not for the pair itself.

9-cis-retinol is used to produce 9-cis-retinal.